Tra2b: innate immunity interactions
Curated in InnateDB. Organism: Mus musculus.

Eed interacts with Tra2b (physical association). coimmunoprecipitation, stem cell, embryo, PMID 24457600; affinity chromatography technology, PMID 24457600